A pathway curated in 17 organisms.

Sub-pathway: formate from pyruvate
Step 1 of 1:
- Formate acetyltransferase (EC 2.3.1.54), 16 proteins: formate + acetyl-CoA = pyruvate + CoA
- Formate acetyltransferase 1 (EC 2.3.1.54), 1 protein: formate + acetyl-CoA = pyruvate + CoA

Pathway: pyruvate fermentation (fermentation).
